Top1 (MGI:MGI:98788)
Organism: Mus musculus
Type: Gene Ontology causal activity model

Annotated activities:
- Top1 has DNA topoisomerase type I (single strand cut, ATP-independent) activity; occurs in occipital cortex [PMID 16261531]
- Top1 has DNA topoisomerase type I (single strand cut, ATP-independent) activity [PMID 7842491]
- Top1 has DNA topoisomerase type I (single strand cut, ATP-independent) activity; occurs in corpus striatum [PMID 16261531]
- Top1 has DNA topoisomerase type I (single strand cut, ATP-independent) activity; occurs in hypothalamus [PMID 16261531]
- Top1 has DNA topoisomerase type I (single strand cut, ATP-independent) activity; occurs in cerebellum [PMID 16261531]
- Top1 has DNA topoisomerase type I (single strand cut, ATP-independent) activity; occurs in spermatid; occurs in testis [PMID 9094096]
- Top1 has DNA topoisomerase type I (single strand cut, ATP-independent) activity; occurs in hippocampus [PMID 16261531]
- Top1 has DNA topoisomerase type I (single strand cut, ATP-independent) activity; occurs in spermatocyte; occurs in testis [PMID 9094096]
- Top1 acts causally upstream of or within embryonic cleavage [PMID 8943335]
- Top1 acts causally upstream of or within DNA topological change [PMID 7842491]
- Top1 acts causally upstream of or within DNA replication [PMID 11756244]
Other statements:
- Top1 (located in cytoplasm (part of CNS neuron (sensu Vertebrata); part of hypothalamus)) [PMID 16261531]
- Top1 (located in cytoplasm (part of Purkinje cell; part of cerebellum Purkinje cell layer)) [PMID 16261531]
- Top1 (located in cytoplasm (part of cerebral cortex; part of CNS neuron (sensu Vertebrata))) [PMID 16261531]
- Top1 (located in cytoplasm (part of hippocampus CA3; part of pyramidal neuron)) [PMID 16261531]
- Top1 (located in cytoplasm (part of pyramidal neuron; part of hippocampus CA1)) [PMID 16261531]
- Top1 (located in nucleus (part of CNS neuron (sensu Vertebrata); part of cerebellum granule cell layer)) [PMID 16261531]
- Top1 (located in nucleus (part of CNS neuron (sensu Vertebrata); part of cerebellum molecular layer)) [PMID 16261531]
- Top1 (located in nucleus (part of CNS neuron (sensu Vertebrata); part of hypothalamus)) [PMID 16261531]
- Top1 (located in nucleus (part of Purkinje cell; part of cerebellum Purkinje cell layer)) [PMID 16261531]
- Top1 (located in nucleus (part of blastoderm cell; part of 4-8 cell stage embryo)) [PMID 8943335]
- Top1 (located in nucleus (part of cerebral cortex; part of CNS neuron (sensu Vertebrata))) [PMID 16261531]
- Top1 (located in nucleus (part of granule cell; part of dentate gyrus)) [PMID 16261531]
- Top1 (located in nucleus (part of hippocampus CA1; part of pyramidal neuron)) [PMID 16261531]
- Top1 (located in nucleus (part of hippocampus CA3; part of pyramidal neuron)) [PMID 16261531]
- Top1 (located in nucleus (part of spermatocyte; part of testis)) [PMID 9094096]
- Top1 (located in nucleus (part of testis; part of spermatid)) [PMID 9094096]
- Top1 (located in nucleus) [GO_REF:0000008]
- Top1 (located in perikaryon (part of astrocyte; part of cerebellum)) [PMID 16261531]
- Top1 (located in perikaryon (part of astrocyte; part of hypothalamus)) [PMID 16261531]